O-alpha-D-galactopyranosyl-(1->6)-O-alpha-D-galactopyranosyl-(1->3)-1D-chiro-inositol (cpd25114) in ModelSEED biochemistry

formula C18H32O16, charge 0, mass 504.0; SMILES OC[C@H]1O[C@H](OC[C@H]2O[C@H](O[C@H]3[C@H](O)[C@@H](O)[C@@H](O)[C@H](O)[C@@H]3O)[C@H](O)[C@@H](O)[C@H]2O)[C@H](O)[C@@H](O)[C@H]1O; InChIKey MWNCPUNLDATDBW-LYHZXLDYSA-N

Synonyms: fagopyritol A2

MetaCyc CPD-8256

Formed in:
- H2O [inside] + ATP [inside] + O-alpha-D-galactopyranosyl-(1->6)-O-alpha-D-galactopyranosyl-(1->3)-1D-chiro-inositol [outside] => ADP [inside] + Phosphate [inside] + H+ [inside] + O-alpha-D-galactopyranosyl-(1->6)-O-alpha-D-galactopyranosyl-(1->3)-1D-chiro-inositol [inside] (rxn18567, EC 3.6.3.18)
- O-alpha-D-galactopyranosyl-(1->3)-1D-chiro-inositol + Galactosides <=> O-alpha-D-galactopyranosyl-(1->6)-O-alpha-D-galactopyranosyl-(1->3)-1D-chiro-inositol (rxn24925)
- O-alpha-D-galactopyranosyl-(1->6)-O-alpha-D-galactopyranosyl-(1->3)-1D-chiro-inositol [outside] <=> O-alpha-D-galactopyranosyl-(1->6)-O-alpha-D-galactopyranosyl-(1->3)-1D-chiro-inositol [inside] (rxn29430)
- H+ [outside] + O-alpha-D-galactopyranosyl-(1->6)-O-alpha-D-galactopyranosyl-(1->3)-1D-chiro-inositol [outside] <=> H+ [inside] + O-alpha-D-galactopyranosyl-(1->6)-O-alpha-D-galactopyranosyl-(1->3)-1D-chiro-inositol [inside] (rxn29599)
Consumed in:
- O-alpha-D-galactopyranosyl-(1->6)-O-alpha-D-galactopyranosyl-(1->3)-1D-chiro-inositol + Galactosides <=> O-alpha-D-galactopyranosyl-(1->6)-O-alpha-D-galactopyranosyl-(1->6)-O-alpha-D-galactopyranosyl-(1->3)-1D-chiro-inositol (rxn24926)